formaldehyde oxidation VII (THF pathway)

8 reactions in ModelSEED biochemistry, ordered through shared intermediates.

1. unnamed reaction (rxn47599): NADP + METHYLENE-THF-GLU-N <=> NADPH + 5-10-METHENYL-THF-GLU-N. EC 1.5.1.5
2. unnamed reaction (rxn46254): H2O + 5-10-METHENYL-THF-GLU-N <=> H+ + FORMYL-THF-GLU-N. EC 3.5.4.9
3. 10-formyltetrahydrofolate amidohydrolase (rxn48075): H2O + FORMYL-THF-GLU-N <=> Formate + H+ + THF-GLU-N. EC 3.5.1.10
4. unnamed reaction (rxn45552): Formaldehyde + THF-GLU-N <=> H2O
5. 10-Formyltetrahydrofolate amidohydrolase (rxn00691): H2O + 10-Formyltetrahydrofolate => Formate + H+ + Tetrahydrofolate. EC 3.5.1.10; dG'0 -6.0 +/- 0.5 kcal/mol (eQuilibrator)
6. R09093 (rxn12217): Formaldehyde + Tetrahydrofolate <=> H2O + 5-10-Methylenetetrahydrofolate. dG'0 -6.0 +/- 0.3 kcal/mol (eQuilibrator)
7. 5,10-methylenetetrahydrofolate:NADP+ oxidoreductase (rxn00907): NADP + 5-10-Methylenetetrahydrofolate <=> NADPH + 5-10-Methenyltetrahydrofolate. EC 1.5.1.5; dG'0 1.2 +/- 0.0 kcal/mol (openTECR)
8. 5,10-Methenyltetrahydrofolate 5-hydrolase (decyclizing) (rxn01211): H2O + 5-10-Methenyltetrahydrofolate <=> H+ + 10-Formyltetrahydrofolate. EC 3.5.4.9; dG'0 -0.4 +/- 1.3 kcal/mol (openTECR)

Classes: Formaldehyde Oxidation; C1 Compound Utilization and Assimilation; Degradation/Utilization/Assimilation